A biochemical reaction

Equation:
2,4-Dichlorophenoxyacetate + 2-Oxoglutarate + Oxygen <=> 2,4-Dichlorophenol + Glyoxylate + Succinate + CO2

Compounds:
- Oxygen (C00007, O2)
- CO2 (C00011, CO2)
- 2-Oxoglutarate (C00026, C5H6O5)
- Succinate (C00042, C4H6O4)
- Glyoxylate (C00048, C2H2O3)
- 2,4-Dichlorophenol (C02625, C6H4Cl2O)
- 2,4-Dichlorophenoxyacetate (C03664, C8H6Cl2O3)

Substrate-product pairs:
- Glyoxylate / 2,4-Dichlorophenoxyacetate (RC01371)
- 2,4-Dichlorophenol / 2,4-Dichlorophenoxyacetate (RC01372)

Pathways:
- Chlorocyclohexane and chlorobenzene degradation (map00361)
- Microbial metabolism in diverse environments (map01120)
- Degradation of aromatic compounds (map01220)

The reaction described above: 2,4-dichlorophenoxyacetate dioxygenase
KEGG reaction R05419

Enzymes:
- (EC 1.14.11.-)

Orthologs:
- 2,4-dichlorophenoxyacetate dioxygenase (tfdA, K06912)

Comment:
- 2,4-dichlorophenoxyacetate alpha-ketoglutarate dioxygenase

Cross-references:
- RHEA: 48987
